iKS1317 (BioModels BIOMD0000001087): Inositol phosphate metabolism
Organism: an unnamed organism
26 reactions and 16 genes.
The model assigns no subsystems; reactions are grouped by the KEGG pathway of their KEGG reaction, so a group may be only a fragment of its pathway.

- H2O + 1D-myo-Inositol 1-phosphate → myo-Inositol + Phosphate in the cytoplasm. myo-inositol 1-phosphatase (EC 3.1.3.25), encoded by SCO0479 or SCO5860. Rhea 27673; KEGG R01185; MetaNetX MNXR23892.
- CDP-1,2-didodecanoylglycerol + myo-Inositol → CMP + H+ + phosphatidylinositol (didodecanoyl, n-C12:0) in the cytoplasm. Phosphatidylinositol synthase (n-C12:0), encoded by SCL2.17c. Rhea 11583; KEGG R01802; MetaNetX MNXR96545.
- CDP-1,2-ditetradecanoylglycerol + myo-Inositol → CMP + H+ + phosphatidylinositol (ditetradecanoyl, n-C14:0) in the cytoplasm. Phosphatidylinositol synthase (n-C14:0), encoded by SCL2.17c. Rhea 11583; KEGG R01802; MetaNetX MNXR96545.
- CDP-1,2-ditetradec-7-enoylglycerol + myo-Inositol → CMP + H+ + phosphatidylinositol (ditetradec-7-enoyl, n-C14:1) in the cytoplasm. Phosphatidylinositol synthase (n-C14:1), encoded by SCL2.17c. Rhea 11583; KEGG R01802; MetaNetX MNXR96545.
- CDP-1,2-dipentadecanoylglycerol + myo-Inositol → CMP + H+ + phosphatidylinositol (dipentadecanoyl, n-C15:0) in the cytoplasm. Phosphatidylinositol synthase (n-C15:0), encoded by SCL2.17c. Rhea 11583; KEGG R01802; MetaNetX MNXR96545.
- CDP-1,2-dihexadecanoylglycerol + myo-Inositol → CMP + H+ + phosphatidylinositol (dihexadecanoyl, n-C16:0) in the cytoplasm. Phosphatidylinositol synthase (n-C16:0), encoded by SCL2.17c. Rhea 11583; KEGG R01802; MetaNetX MNXR96545.
- CDP-1,2-dihexadec-9-enoylglycerol + myo-Inositol → CMP + H+ + phosphatidylinositol (dihexadec-9enoyl, n-C16:1) in the cytoplasm. Phosphatidylinositol synthase (n-C16:1), encoded by SCL2.17c. Rhea 11583; KEGG R01802; MetaNetX MNXR96545.
- CDP-1,2-diheptadecanoylglycerol + myo-Inositol → CMP + H+ + phosphatidylinositol (diheptadecanoyl, n-C17:0) in the cytoplasm. Phosphatidylinositol synthase (n-C17:0), encoded by SCL2.17c. Rhea 11583; KEGG R01802; MetaNetX MNXR96545.
- CDP-1,2-dioctadecanoylglycerol + myo-Inositol → CMP + H+ + phosphatidylinositol (dioctadecanoyl, n-C18:0) in the cytoplasm. Phosphatidylinositol synthase (n-C18:0), encoded by SCL2.17c. Rhea 11583; KEGG R01802; MetaNetX MNXR96545.
- CDP-1,2-dioctadec-11-enoylglycerol + myo-Inositol → CMP + H+ + phosphatidylinositol (dioctadec-11-enoyl, n-C18:1) in the cytoplasm. Phosphatidylinositol synthase (n-C18:1), encoded by SCL2.17c. Rhea 11583; KEGG R01802; MetaNetX MNXR96545.
- CDP-1,2-diante-isopentadecanoylglycerol + myo-Inositol → CMP + H+ + phosphatidylinositol (diante-isopentadecanoyl, ante-iso-C15:0) in the cytoplasm. Phosphatidylinositol synthase (ante-iso-C15:0), encoded by SCL2.17c. Rhea 11583; KEGG R01802; MetaNetX MNXR96545.
- CDP-1,2-diante-isoheptadecanoylglycerol + myo-Inositol → CMP + H+ + phosphatidylinositol (diante-isoheptadecanoyl, ante-iso-C17:0) in the cytoplasm. Phosphatidylinositol synthase (ante-iso-C17:0), encoded by SCL2.17c. Rhea 11583; KEGG R01802; MetaNetX MNXR96545.
- CDP-1,2-diisotetradecanoylglycerol + myo-Inositol → CMP + H+ + phosphatidylinositol (diisotetradecanoyl, iso-C14:0) in the cytoplasm. Phosphatidylinositol synthase (iso-C14:0), encoded by SCL2.17c. Rhea 11583; KEGG R01802; MetaNetX MNXR96545.
- CDP-1,2-diisopentadecanoylglycerol + myo-Inositol → CMP + H+ + phosphatidylinositol (diisopentadecanoyl, iso-C15:0) in the cytoplasm. Phosphatidylinositol synthase (iso-C15:0), encoded by SCL2.17c. Rhea 11583; KEGG R01802; MetaNetX MNXR96545.
- CDP-1,2-diisohexadecanoylglycerol + myo-Inositol → CMP + H+ + phosphatidylinositol (diisohexadecanoyl, iso-C16:0) in the cytoplasm. Phosphatidylinositol synthase (iso-C16:0), encoded by SCL2.17c. Rhea 11583; KEGG R01802; MetaNetX MNXR96545.
- CDP-1,2-diisoheptadecanoylglycerol + myo-Inositol → CMP + H+ + phosphatidylinositol (diisoheptadecanoyl, iso-C17:0) in the cytoplasm. Phosphatidylinositol synthase (iso-C17:0), encoded by SCL2.17c. Rhea 11583; KEGG R01802; MetaNetX MNXR96545.
- CDP-1,2-diisooctadecanoylglycerol + myo-Inositol → CMP + H+ + phosphatidylinositol (diisooctadecanoyl, iso-C18:0) in the cytoplasm. Phosphatidylinositol synthase (iso-C18:0), encoded by SCL2.17c. Rhea 11583; KEGG R01802; MetaNetX MNXR96545.
- myo-Inositol + NAD+ → 2-Inosose + H+ + NADH in the cytoplasm. inositol 2-dehydrogenase (EC 1.1.1.18), encoded by SCAH10.20c or SC8F11.10c or SC5H1.38. Rhea 16952; KEGG R01183; MetaNetX MNXR2346.
- 2-Inosose ⇌ H2O + 3,5/4-trihydroxycyclohexa-1,2-dione in the cytoplasm. inosose 2,3-dehydratase (EC 4.2.1.44), encoded by SC8F11.08. KEGG R02782.
- H2O + 3,5/4-trihydroxycyclohexa-1,2-dione ⇌ 5-Deoxy glucuronic acid + H+ in the cytoplasm. 3D-(3,5/4)-trihydroxycyclohexane-1,2-dione hydrolase (EC 3.7.1.22), encoded by SCO6975. Rhea 25839; KEGG R08603; MetaNetX MNXR112124.
- 5-Deoxy glucuronic acid ⇌ 2-Deoxy-5-keto-D-gluconic acid in the cytoplasm. 5-Deoxy glucuronate isomerase (EC 5.3.1.30), encoded by SC8F11.02c. Rhea 25843; KEGG R08503; MetaNetX MNXR112047.
- ATP + 2-Deoxy-5-keto-D-gluconic acid → ADP + 5-dehydro-2-deoxy-D-gluconate 6-phosphate + H+ in the cytoplasm. 5-dehydro-2-deoxygluconokinase (EC 2.7.1.92), encoded by SC8F11.04c. Rhea 13500; KEGG R05661; MetaNetX MNXR2338.
- 5-dehydro-2-deoxy-D-gluconate 6-phosphate ⇌ Dihydroxyacetone phosphate + Malonate semialdehyde in the cytoplasm. 5-dehydro-2-deoxyphosphogluconate aldolase (EC 4.1.2.29), no gene assigned. Rhea 13180; KEGG R05378; MetaNetX MNXR2343.
- Dihydroxyacetone phosphate ⇌ Glyceraldehyde 3-phosphate in the cytoplasm. triose-phosphate isomerase (EC 5.3.1.1), encoded by SCF55.02c or tpiA. Rhea 18588; KEGG R01015; MetaNetX MNXR2212.
- CoA + Malonate semialdehyde + NAD+ → Acetyl-CoA + CO2 + NADH in the cytoplasm. methylmalonate-semialdehyde dehydrogenase (malonic semialdehyde) (EC 1.2.1.27), encoded by SCO2726. Rhea 22995; KEGG R00705; MetaNetX MNXR60328.
- D-Glucose 6-phosphate → 1L-myo-Inositol 1-phosphate in the cytoplasm. myo-Inositol-1-phosphate synthase (EC 5.5.1.4), encoded by SCE29.12c or SCH24.21c or SC3F9.08. Rhea 10719; KEGG R07324; MetaNetX MNXR101575.

Genes: SCO0479, SCO5860, SCL2.17c, SCF55.02c, tpiA, SC8F11.04c, SC8F11.02c, SCAH10.20c, SC8F11.10c, SC5H1.38, SC8F11.08, SCE29.12c, SCH24.21c, SC3F9.08, SCO6975, SCO2726